MNXR193690: reaction in the MetaNetX namespace

Reaction: GDP (MNXM1103285) + alpha-L-Fuc-(1->2)-beta-D-Gal-(1->3)-beta-D-GalNAc-(1->4)-alpha-D-Gal-(1->3)-alpha-D-GalNAc-PP-Und (MNXM1132746) + H(+) (MNXM1) = beta-D-Gal-(1->3)-beta-D-GalNAc-(1->4)-alpha-D-Gal-(1->3)-alpha-D-GalNAc-PP-Und (MNXM1132745) + GDP-beta-L-fucose (MNXM1364176)
Mass and charge balanced.
EC numbers: 2.4.1

The same reaction in each source database:
- MetaCyc RXN-22139: GDP-beta-L-fucose + beta-D-Gal-(1->3)-beta-D-GalNAc-(1->4)-alpha-D-Gal-(1->3)-alpha-D-GalNAc-PP-Und => alpha-L-Fuc-(1->2)-beta-D-Gal-(1->3)-beta-D-GalNAc-(1->4)-alpha-D-Gal-(1->3)-alpha-D-GalNAc-PP-Und + H+ + GDP
